Pathway figure: Chapter 4. Stem cell proliferation versus meiotic fate decision in C. elegans
Paper: Chapter 4. Stem cell proliferation versus meiotic fate decision in C. elegans. Dave Hansen, et al. Adv Exp Med Biol. ;757:71-99. PMC3786863, F3
Candidate Caenorhabditis elegans genes, from OCR of the figure and alias matching: nos-3, gld-1, lag-2, lag-1, glp-1, apx-1, sel-8, gld-2, gld-3

Caption: Core genetic pathway controlling the proliferation vs. differentiation decision (top) with factors that promote the proliferative fate and/or inhibit meiotic entry shown in green, while factors that promote meiotic entry and/or inhibit the proliferative fate shown in red. In this model, the LAG-2 and APX-1 ligands, which are expressed on the distal tip cell (DTC), interact with the GLP-1 Notch receptor, which is expressed on the germ cells. This causes the intracellular portion of GLP-1 to translocate to the nucleus and interact with the LAG-1 CSL transcription factor and SEL-8 Mastermind co-activator. These are all conserved components of the Notch signaling pathway. The GLP-1 pathway inhibits the activities of the redundant GLD-1 and GLD-2 genetic pathways, whose components all appear to regulate mRNA stability and/or translatability. An additional redundant pathway that is inhibited by GLP-1 signaling has been uncovered genetically (not shown), although genes that reside in this pathway have not been identified. The basic model of how signaling from the DTC regulates the proliferation vs. differentiation decision is shown (bottom). While germ cells are in the distal-most end of the gonad arm, close to the DTC (yellow), GLP-1 Notch signaling levels are high (green), keeping the activities of the GLD-1 and GLD-2 pathways low (red), resulting in cells remaining in the proliferative fate. As cells move proximally, GLP-1 Notch signaling levels decrease, causing the activities of the GLD-1 and GLD-2 pathways to increase, resulting in cells entering into meiotic prophase.
